Octanoylated-Gcv-H (cpd27713) in ModelSEED biochemistry

formula C14H27N2O2R2, charge 1; SMILES *[NH2+][C@@H](CCCCNC(=O)CCCCCCC)C(*)=O

Synonyms: N(6)-octanoyl-L-lysine residue; a [glycine-cleavage complex H protein] N6-octanoyl-L-lysine; a protein 6-N-(octanoyl)lysine

MetaCyc Octanoylated-Gcv-H, Protein-6-N-octanoyl-lysine; ChEBI 78809

Formed in:
- Octanoyl-ACP + Gcv-H <=> H+ + ACP + Octanoylated-Gcv-H (rxn23336, EC 2.3.1.181)
Consumed in:
- Lipoyl-Protein + Octanoylated-Gcv-H <=> Gcv-H + Octanoylated-domains (rxn23335, EC 2.3.1.-)
- BCCP-monomers + Octanoylated-Gcv-H <=> Gcv-H + Octanoylated-domains (rxn40803, EC 2.3.1.204)
- 2 S-Adenosyl-L-methionine + Octanoylated-Gcv-H + 2 Reduced-2Fe-2S-Ferredoxins + 2 Sulfurated-Sulfur-Acceptors <=> 2 L-Methionine + 2 H+ + 2 5'-Deoxyadenosine + 2 Oxidized-2Fe-2S-Ferredoxins + PROTEIN-LIPOYLLYSINE + 2 Unsulfurated-Sulfur-Acceptors (rxn41513, EC 2.8.1.8)